Pathway figure: Low-dose dexamethasone prevents endotoxaemia-induced muscle protein loss and impairment of carbohydrate oxidation in rat skeletal muscle
Paper: Low-dose dexamethasone prevents endotoxaemia-induced muscle protein loss and impairment of carbohydrate oxidation in rat skeletal muscle. Hannah Crossland, et al. J Physiol. 2010 Apr 15;588(Pt 8):1333-1347. PMC2872737, F8
Candidate Homo sapiens genes, from OCR of the figure and alias matching: FOXO1, AKT2, FOXO4, FOXO3, AKT3, TNF, FOXO6, AKT1, TRIM63, PDC, FBXO32

Caption: A, during LPS-induced endotoxaemia, cytokine-mediated impairment of Akt/Forkhead box O (FOXO) signalling is thought to be important in both the induction of muscle atrophy, via FOXO-mediated upregulation of muscle atrophy F-box (MAFbx) and muscle RING finger 1 (MuRF1), leading to an increase in ubiquitin–proteasome pathway (UPP)-dependent protein degradation, and the impairment of carbohydrate oxidation, through upregulation of pyruvate dehydrogenase kinase 4 (PDK4) and subsequent pyruvate dehydrogenase complex (PDC) inhibition. An increase in lysosome-mediated proteolysis is also thought to contribute to muscle protein loss, via cytokine-induced cathepsin-L upregulation. B, low-dose Dex infusion during endotoxaemia provides protection against muscle atrophy and the impairment of carbohydrate oxidation, most likely due to the blunting of cytokines e.g. tumour necrosis factor-α (TNF-α). Dex treatment prevents LPS-induced inhibition (i.e. reduced phosphorylation) of Akt and activation (i.e. reduced phosphorylation) of FOXO. Furthermore, LPS-induced upregulation of PDK4, and muscle glycogen breakdown and lactate accumulation, are suppressed by administration of Dex during endotoxaemia. In contrast, LPS-induced MAFbx and MuRF1 upregulation are not suppressed by Dex, and may be upregulated via an unknown, Akt/FOXO-independent mechanism. However, the LPS-induced increase in cathepsin-L mRNA expression is blunted by Dex. and arrows indicate upregulation/increased activity and downregulation/decreased activity, respectively, and arrow thickness represents the magnitude of upregulation/increased activity and downregulation/decreased activity.
